Possible Homo sapiens genes, matched automatically to the figure's text: ILK, EGFR, CTNNB1, MTOR, CDH1

Caption: The integrin signaling pathway regulated autophagy and EMT. FAK-Src–mediated integrin pathway has been shown to inhibit autophagy and promote EMT. In addition, integrin enhances EMT by stimulating the EGFR-ERK/MAPK signaling pathway. ILK accelerates EMT by activating the WNT/β-catenin pathway. Similarly, ILK can promote EMT development by transferring β-catenin into the nucleus, causing down-regulation of E-cadherin. Additionally, integrin signaling promotes TGF-β1–dependent down-regulation of E-cadherin expression, which is essential for EMT induction. Furthermore, ILK inhibits autophagy by promoting the phosphorylation of AKT and activating mTOR. By contrast, autophagy stimulates β-catenin and Smad signaling to enhance ILK expression, resulting in EMT promotion
Paper: Crosstalk between autophagy and epithelial-mesenchymal transition and its application in cancer therapy. Hong-Tao Chen, et al. Mol Cancer. 2019;18:101. PMC6533683, F5
Pathway figure: Integrin signaling pathway regulated autophagy and EMT
